Methylmercury Compounds
Nauphoeta cinerea, Comparative Toxicogenomics Database, MeSH D008767

Methylmercury Compounds results in increased expression of mRNA:
- GSTD1 (PMID 32007422)

Interactions in context:
- [Methylmercury Compounds co-treated with Sodium Chloride] results in increased expression of CAT mRNA (PMID 32007422)
- [Methylmercury Compounds co-treated with Sodium Chloride] results in increased expression of GSTD1 mRNA (PMID 32007422)
- [Methylmercury Compounds co-treated with Sodium Glutamate] results in increased expression of GSTD1 mRNA (PMID 32007422)
- [Methylmercury Compounds co-treated with Sodium Glutamate] results in increased expression of GSTS2 mRNA (PMID 32007422)

Effects on cell and tissue processes:
- Methylmercury Compounds results in increased mercury ion transport, in Head (PMID 32007422)
